MAPKAPK3 (Homo sapiens): relations recorded in HumanCyc
These relations were computed from reaction records, so a cited paper may support only one of the underlying steps.

MAPKAPK3 catalyses a step that follows the step catalysed by OGA [PMID 11788610].